NDUFV2 (Homo sapiens): relations recorded in Recon X
These relations were computed from reaction records, so a cited paper may support only one of the underlying steps.

NDUFV2 catalyses a step that follows the step catalysed by ABAT [PMID 2925663, 7721088, 8155713, 8269919, 8786138, 9417993 and 1 more]; ALDH1B1 [PMID 7180843, 10453733, 11047755, 19185523, 19185524]; ALDH2 [PMID 7180843, 10453733, 11047755, 19185523, 19185524]; ALDH3A2 [PMID 7180843, 10453733, 11047755, 19185523, 19185524]; ALDH7A1 [PMID 7180843, 10453733, 11047755, 19185523, 19185524]; ALDH9A1 [PMID 7180843, 10453733, 11047755, 19185523, 19185524]; CFAP410 [PMID 340460, 2115809, 2923620, 3338458, 7180843, 8401296 and 8 more]; COQ3 [PMID 1965190, 7180843, 7380842, 10777520, 11051212, 19185523 and 1 more]; ENTPD1 [PMID 3081514, 7180843, 19185523, 19185524]; ENTPD3 [PMID 3081514, 7180843, 19185523, 19185524]; ENTPD8 [PMID 3081514, 7180843, 19185523, 19185524]; LEFTY1 [PMID 3597357, 7180843, 9214289, 19185523, 19185524]; MARK1 [PMID 340460, 2115809, 2923620, 3338458, 7180843, 8401296 and 8 more]; PFKL [PMID 340460, 2115809, 2923620, 3338458, 7180843, 8401296 and 8 more]; PFKM [PMID 340460, 2115809, 2923620, 3338458, 7180843, 8401296 and 8 more]; PFKP [PMID 340460, 2115809, 2923620, 3338458, 7180843, 8401296 and 8 more]; PYCR1 [PMID 3597357, 7180843, 9214289, 19185523, 19185524]; PYCR2 [PMID 3597357, 7180843, 9214289, 19185523, 19185524]; PYCR3 [PMID 3597357, 7180843, 9214289, 19185523, 19185524]; VNN1 [PMID 7180843, 10453733, 11047755, 19185523, 19185524]; VNN2 [PMID 7180843, 10453733, 11047755, 19185523, 19185524]; VNN3P [PMID 7180843, 10453733, 11047755, 19185523, 19185524].
NDUFV2 catalyses a step that precedes the step catalysed by ABAT [PMID 2925663, 7721088, 8155713, 8269919, 8786138, 9417993 and 1 more]; ALDH1B1 [PMID 7180843, 10453733, 11047755, 19185523, 19185524]; ALDH2 [PMID 7180843, 10453733, 11047755, 19185523, 19185524]; ALDH3A2 [PMID 7180843, 10453733, 11047755, 19185523, 19185524]; ALDH7A1 [PMID 7180843, 10453733, 11047755, 19185523, 19185524]; ALDH9A1 [PMID 7180843, 10453733, 11047755, 19185523, 19185524]; CFAP410 [PMID 340460, 2115809, 2923620, 3338458, 7180843, 8401296 and 8 more]; ENTPD1 [PMID 3081514, 7180843, 19185523, 19185524]; ENTPD3 [PMID 3081514, 7180843, 19185523, 19185524]; ENTPD8 [PMID 3081514, 7180843, 19185523, 19185524]; LEFTY1 [PMID 3597357, 7180843, 9214289, 19185523, 19185524]; MARK1 [PMID 340460, 2115809, 2923620, 3338458, 7180843, 8401296 and 8 more]; PFKL [PMID 340460, 2115809, 2923620, 3338458, 7180843, 8401296 and 8 more]; PFKM [PMID 340460, 2115809, 2923620, 3338458, 7180843, 8401296 and 8 more]; PFKP [PMID 340460, 2115809, 2923620, 3338458, 7180843, 8401296 and 8 more]; PYCR1 [PMID 3597357, 7180843, 9214289, 19185523, 19185524]; PYCR2 [PMID 3597357, 7180843, 9214289, 19185523, 19185524]; PYCR3 [PMID 3597357, 7180843, 9214289, 19185523, 19185524]; VNN1 [PMID 7180843, 10453733, 11047755, 19185523, 19185524]; VNN2 [PMID 7180843, 10453733, 11047755, 19185523, 19185524]; VNN3P [PMID 7180843, 10453733, 11047755, 19185523, 19185524].
NDUFV2 controls consumption of 4-Aminobutanoate [PMID 2925663, 8155713, 8269919, 8786138, 9417993]; 4-ammoniobutanal [PMID 2925663, 8155713, 8269919, 8786138, 9417993]; coenzyme Q10 [PMID 7180843, 9878551, 11695836, 12231006, 12837546, 14741580 and 5 more].
NDUFV2 controls production of 4-Aminobutanoate [PMID 2925663, 8155713, 8269919, 8786138, 9417993]; 4-ammoniobutanal [PMID 2925663, 8155713, 8269919, 8786138, 9417993]; ubiquinol-10 [PMID 7180843, 19185523, 19185524].
NDUFV2 is in a complex with NDUFA1 [PMID 12611891, 14681455, 16756485, 16828051, 24344204, 30030361]; NDUFA10 [PMID 12611891, 14681455, 16756485, 16828051, 17438127, 24344204 and 1 more]; NDUFA11 [PMID 12611891, 14681455, 15317750, 16756485, 16828051, 24344204 and 1 more]; NDUFA12 [PMID 12611891, 14681455, 15317750, 16756485, 16828051, 24344204 and 1 more]; NDUFA13 [PMID 12611891, 14681455, 15317750, 16756485, 16828051, 24344204 and 1 more]; NDUFA2 [PMID 12611891, 12941961, 14681455, 15317750, 16756485, 16828051 and 2 more]; NDUFA3 [PMID 12611891, 14681455, 16756485, 16828051, 24344204, 30030361]; NDUFA4 [PMID 12611891]; NDUFA5 [PMID 12611891, 14681455, 15317750, 16756485, 16828051, 24344204 and 1 more]; NDUFA6 [PMID 12611891, 12941961, 14681455, 16756485, 16828051, 24344204 and 1 more]; NDUFA7 [PMID 12611891, 14681455, 15317750, 16756485, 16828051, 24344204 and 1 more]; NDUFA8 [PMID 12611891, 14681455, 16756485, 16828051, 24344204, 30030361]; NDUFA9 [PMID 12611891, 12941961, 14681455, 16756485, 16828051, 17438127 and 2 more]; NDUFAB1 [PMID 12611891, 14681455, 16756485, 16828051, 24344204, 30030361]; NDUFB1 [PMID 12611891, 14681455, 16756485, 16828051, 24344204, 30030361]; NDUFB10 [PMID 12611891, 14681455, 16756485, 16828051, 24344204, 30030361]; NDUFB2 [PMID 12611891, 14681455, 16756485, 16828051, 24344204, 30030361]; NDUFB3 [PMID 12611891, 14681455, 16756485, 16828051, 24344204, 30030361]; NDUFB4 [PMID 12611891, 14681455, 16756485, 16828051, 24344204, 30030361]; NDUFB5 [PMID 12611891, 14681455, 16756485, 16828051, 24344204, 30030361]; NDUFB6 [PMID 12611891, 12941961, 14681455, 16756485, 16828051, 24344204 and 1 more]; NDUFB7 [PMID 12611891, 14681455, 16756485, 16828051, 24344204, 30030361]; NDUFB8 [PMID 12611891, 14681455, 16756485, 16828051, 17438127, 24344204 and 1 more]; NDUFB9 [PMID 12611891, 14681455, 16756485, 16828051, 24344204, 30030361]; NDUFC1 [PMID 12611891, 14681455, 16756485, 16828051, 24344204, 30030361].
NDUFV2 is in a complex with NDUFC2 [PMID 12611891, 14681455, 16756485, 16828051, 24344204, 30030361]; NDUFS1 [PMID 12611891, 14681455, 15317750, 16756485, 16828051, 17438127 and 2 more]; NDUFS2 [PMID 12611891, 12941961, 14681455, 15317750, 16756485, 16828051 and 3 more]; NDUFS3 [PMID 12611891, 12941961, 14681455, 15317750, 16756485, 16828051 and 2 more]; NDUFS4 [PMID 12611891, 12941961, 14681455, 15317750, 16756485, 16828051 and 3 more]; NDUFS5 [PMID 12611891, 12941961, 14681455, 16756485, 16828051, 24344204 and 1 more]; NDUFS6 [PMID 12611891, 14681455, 15317750, 16756485, 16828051, 17438127 and 2 more]; NDUFS7 [PMID 12611891, 12941961, 14681455, 15317750, 16756485, 16828051 and 3 more]; NDUFS8 [PMID 12611891, 14681455, 15317750, 16756485, 16828051, 24344204 and 1 more]; NDUFV1 [PMID 12611891, 14681455, 15317750, 16756485, 16828051, 17438127 and 2 more]; NDUFV3 [PMID 12611891, 14681455, 15317750, 16756485, 16828051, 17438127 and 2 more]; TUSC3.